Pathway figure: LBP/CD14-independent activation of host cells by E·albumin
Paper: Endotoxin·albumin complexes transfer endotoxin monomers to MD-2 resulting in activation of Toll-Like Receptor-4. Gregory A. Esparza, et al. Innate Immun. ;18(3):478-491. PMC3636710, F9
Candidate Homo sapiens genes, from OCR of the figure and alias matching: LBP, CD14, TLR4

Caption: LBP/CD14-independent activation of host cells by E·albumin. Maximum potency of TLR4 activation occurs through the LBP/CD14-dependent pathway (on left) when LBP alters the dense packing of endotoxin within Eagg and catalyzes the extraction of an endotoxin monomer by mCD14 or sCD14, which then transfers those monomers to MD-2(·TLR4). Alternatively, LBP/CD14-independent activation of host cells by endotoxin (on right) can occur following destabilization of endotoxin aggregates by limiting or chelating divalent cations or perhaps by the action of host defense proteins such as the complement membrane attack complex or host cationic antimicrobial peptides. This leads to the extraction and binding of endotoxin by albumin. Albumin can serve as a CD14-surrogate by transferring endotoxin monomers to MD·2(·TLR4), resulting in activation of TLR4. Since activation of TLR4 by E·albumin occurs in the absence of CD14, it is possible that the resulting intracellular signaling would proceed predominantly through the MyD88-dependent pathway.
